Relationship between 18 DEGs in network 1 in the Holsteins
RNA-Seq transcriptomics and pathway analyses reveal potential regulatory genes and molecular mechanisms in high- and low-residual feed intake in Nordic dairy cattle. M. S. Salleh, et al. BMC Genomics. 2017;18:258. PMC5366136, F4

The relationship between 18 DEGs in network 1 in the Holsteins. The genes highlighted in red were upregulated, while those highlighted in green were downregulated in the high-RFI group

Candidate Homo sapiens genes, from OCR of the figure and alias matching: DGAT2, ELOVL6, TAF6, NR1H4, SLC20A1, FOSL2, FGFR2, TBC1D8
Candidate Mus musculus genes, from OCR of the figure and alias matching: Dgat2, Elovl6, Taf6, Nr1h4, Slc20a1, Fosl2, Fgfr2, Tbc1d8
